# Transferred to 7.2.2.12
EC 3.6.3.5
Class: Hydrolases > Acting on acid anhydrides > Acting on acid anhydrides to catalyse transmembrane movement of substances

Comment:
Transferred entry: Zn2+-exporting ATPase. Now EC 7.2.2.12, Zn2+-exporting ATPase

History:
EC 3.6.3.5 created 2000, modified 2001, modified 2006, deleted 2018
